Olfr100 (MGI:MGI:2177483)
Organism: Mus musculus
Type: Gene Ontology causal activity model

Annotated activities:
- Olfr100 acts causally upstream of or within G protein-coupled receptor signaling pathway [sequence alignment: PMID 14611657]
- Olfr100 acts causally upstream of or within sensory perception of smell [sequence alignment: PMID 14611657]
- Olfr100 has olfactory receptor activity [sequence alignment: PMID 14611657]
Other statements:
- Olfr100 (located in membrane) [sequence alignment: PMID 14611657]